# 4-phospho-D-threonate 3-dehydrogenase / 4-phospho-D-erythronate 3-dehydrogenase
KEGG ortholog K22024
Symbol: pdxA2
EC: 1.1.1.408, 1.1.1.409

[Functional classification]
* KEGG Orthology (KO) > Not Included in Pathway or Brite > Unclassified: metabolism > Enzymes with EC numbers
* Enzymes > 1. Oxidoreductases > 1.1  Acting on the CH-OH group of donors > 1.1.1  With NAD+ or NADP+ as acceptor > 1.1.1.408  4-phospho-D-threonate 3-dehydrogenase
* Enzymes > 1. Oxidoreductases > 1.1  Acting on the CH-OH group of donors > 1.1.1  With NAD+ or NADP+ as acceptor > 1.1.1.409  4-phospho-D-erythronate 3-dehydrogenase

[Cross-references]
* COG: COG1995

[References]
* Zhang X et al. Assignment of function to a domain of unknown function: DUF1537 is a new kinase family in catabolic pathways for acid sugars. Proc Natl Acad Sci U S A 113:E4161-9 (2016) doi:10.1073/pnas.1605546113
